# Ergot alkaloid
KEGG drug group DG01964

Class:
- Neuropsychiatric agent

Members:
- Vasodilator, ergot alkaloid
- DG01977  Dihydroergotoxine
- D07839  Dihydroergotoxine
- D02268  Ergoloid mesylates (USP); Dihydroergotoxine mesilate (JP19)
- DG00283  Nicergoline
- D01290  Nicergoline (JP19/USAN/INN)  <JP>
- D08271  Nicergoline tartrate
- DG00284  Dihydroergocristine
- D07834  Dihydroergocristine (BAN)
- D07833  Dihydroergocristine mesilate (BAN)
- D07218  Metergoline (INN)
- Antimigraine, ergot alkaloid
- DG00833  Dihydroergotamine
- D07837  Dihydroergotamine (INN)
- D02211  Dihydroergotamine mesylate (USP); Dihydroergotamine mesilate (JP19)  <US>
- D07838  Dihydroergotamine tartrate
- DG00834  Ergotamine
- D07906  Ergotamine (INN)
- D00679  Ergotamine tartrate (JP19/USP)  <US>
- DG00835  Methysergide
- D02357  Methysergide (USAN/INN)
- D00681  Methysergide maleate (USP)
- DG00453  Lisuride
- D08132  Lisuride (INN)
- D01462  Lisuride maleate (JAN)
- D07585  Isopropylantipyrine, ergotamine tartrate and anhydrous caffeine  <JP>
- D05829  Sergolexole maleate (USAN)
- Methylergometrine
- D08207  Methylergometrine (INN)
- D00680  Methylergonovine maleate (USP); Methylergometrine maleate (JP19)  <JP/US>
- Ergometrine
- D07905  Ergometrine (INN)
- D01163  Ergonovine maleate (USP); Ergometrine maleate (JP19)
- Bromocriptine
- D03165  Bromocriptine (USAN/INN)
- D00780  Bromocriptine mesylate (USP); Bromocriptine mesilate (JP19)  <JP/US>
- D00987  Cabergoline (JP19/USP/INN)  <JP/US>
- Quinagolide
- D07217  Quinagolide (INN/BAN)
- D08457  Quinagolide hydrochloride (BAN)
- D01348  Terguride (JAN/INN)
- Pergolide
- D08339  Pergolide (INN)
- D00502  Pergolide mesylate (USP); Pergolide mesilate (JAN)  <JP>
- Lergotrile
- D04693  Lergotrile (USAN/INN)
- D04694  Lergotrile mesylate (USAN)
- Dihydroergocryptine
- D07835  Dihydroergocryptine
- D07836  Dihydroergocryptine mesilate
- D02893  Amesergide (USAN/INN)
